RPS27P23 (Homo sapiens): relations recorded in Comparative Toxicogenomics Database

RPS27P23 is affected by chloropicrin [PMID 26352163, 28476498].